MNXR183535: germacrene A hydroxylase

Reaction: (+)-(R)-germacrene A + 3 Reduced flavin + 3 O2 = germacra-1(10),4,11(13)-trien-12-oate + 3 Flavin + 4 H2O
Not balanced or not checked.
Compounds:
- (+)-(R)-germacrene A (MNXM1363795; chebi:41595), C15H24, charge 0, SMILES C=C(C)[C@H]1C/C=C(\C)CC/C=C(\C)CC1
- Reduced flavin (MNXM728242; seedM:cpd21035), C12H11N4O2*, charge 0, SMILES [*]N1C2=CC(C)=C(C)C=C2NC2C(=O)NC(=O)N=C21
- O2 (MNXM735438; chebi:15379), O2, charge 0, SMILES O=O
- germacra-1(10),4,11(13)-trien-12-oate (MNXM1830; chebi:61301), C15H21O2, charge -1, SMILES C=C(C(=O)[O-])[C@H]1C/C=C(\C)CC/C=C(\C)CC1
- Flavin (MNXM729101; seedM:cpd11630), C12H9N4O2*, charge 0, SMILES [*]N1C2=CC(C)=C(C)C=C2N=C2C(=O)NC(=O)N=C21
- H2O (WATER; mnx:WATER), H2O, charge 0, SMILES [H]O[H]
EC numbers: 1.14.14.95 (germacrene A hydroxylase)

The same reaction in each source database:
- ModelSEED rxn40539: 3 O2 + (+)-Germacrene A + 3 Reduced flavin = 4 H2O + 4 H+ + 3 Flavin + Germacrene A acid
